Caption: Model illustration of the two-component signal pathways in C. heterostrophus and S. cerevisiae. (A) Two-component signal pathway involved in the high-osmolarity adaptation and fungicidal activities in C. heterostrophus. (B-1) Two-component signal pathway involved in high-osmolarity adaptation in S. cerevisiae. (B-2) Two-component signal pathway involved in low-osmolarity adaptation in S. cerevisiae.
Paper: Two-Component Response Regulators Ssk1p and Skn7p Additively Regulate High-Osmolarity Adaptation and Fungicide Sensitivity in Cochliobolus heterostrophus  . Kosuke Izumitsu, et al. Eukaryot Cell. 2007 Feb;6(2):171-181. PMC1797944, F9
Pathway figure: Model illustration of the two-component signal pathways in C
